MNXR199518: reaction in the MetaNetX namespace

Reaction: proatranorin IV (MNXM1377806) + a reduced flavin (MNXM728238) + O2 (MNXM735438) = an oxidized flavin (MNXM729100) + atranorin (MNXM747465) + 2 H2O (WATER)
Not balanced or not checked.
Compounds:
- proatranorin IV (MNXM1377806; chebi:192556), C19H20O8, charge 0, SMILES COC(=O)C1=C(O)C(C)=C(OC(=O)C2=C(O)C(CO)=C(O)C=C2C)C=C1C
- a reduced flavin (MNXM728238; chebi:62787), C12H11N4O2*, charge 0, SMILES [*]N1C2=CC(C)=C(C)C=C2NC2=C1NC(=O)NC2=O
- O2 (MNXM735438; chebi:15379), O2, charge 0, SMILES O=O
- an oxidized flavin (MNXM729100; chebi:60531), C12H8N4O2*, charge -1, SMILES [*]N1C2=CC(C)=C(C)C=C2N=C2C(=O)[N-]C(=O)N=C21
- atranorin (MNXM747465; chebi:144119), C19H18O8, charge 0, SMILES COC(=O)C1=C(O)C(C)=C(OC(=O)C2=C(O)C(C=O)=C(O)C=C2C)C=C1C
- H2O (WATER; mnx:WATER), H2O, charge 0, SMILES [H]O[H]
EC numbers: 1.14.14

The same reaction in each source database:
- MetaCyc RXN-22767: proatranorin IV + dioxygen + a reduced [NADPH-hemoprotein reductase] => atranorin + 2 H2O + an oxidized [NADPH-hemoprotein reductase]
